Mutation-inactivated p62 to PINK-Parkin-mediated autophagosome formation
KEGG network element N01139, Homo sapiens
Type: Variant

Definition:
PINK1 -> PRKN -> (CISD1,CISD2,FAF2,FKBP8,TOMM70,HK1) // SQSTM1* // LC3

Steps:
1) PINK1 activates PRKN.
2) PRKN activates (CISD1,CISD2,FAF2,FKBP8,TOMM70,HK1).
3) (CISD1,CISD2,FAF2,FKBP8,TOMM70,HK1) has lost its interaction with SQSTM1*.
4) SQSTM1* has lost its interaction with LC3 (MAP1LC3A, MAP1LC3B, MAP1LC3B2, MAP1LC3C).

Variants:
* 8878v1 (SQSTM1*)  SQSTM1 mutation

Genes:
* PINK1; PTEN induced kinase 1 (GeneID 65018)
* PRKN; parkin RBR E3 ubiquitin protein ligase (GeneID 5071)
* CISD1; CDGSH iron sulfur domain 1 (GeneID 55847)
* CISD2; CDGSH iron sulfur domain 2 (GeneID 493856)
* FAF2; Fas associated factor family member 2 (GeneID 23197)
* FKBP8; FKBP prolyl isomerase 8 (GeneID 23770)
* TOMM70; translocase of outer mitochondrial membrane 70 (GeneID 9868)
* HK1; hexokinase 1 (GeneID 3098)
* SQSTM1; sequestosome 1 (GeneID 8878)
* MAP1LC3A; microtubule associated protein 1 light chain 3 alpha (GeneID 84557)
* MAP1LC3B; microtubule associated protein 1 light chain 3 beta (GeneID 81631)
* MAP1LC3B2; microtubule associated protein 1 light chain 3 beta 2 (GeneID 643246)
* MAP1LC3C; microtubule associated protein 1 light chain 3 gamma (GeneID 440738)

Network maps:
* Amyotrophic lateral sclerosis (nt06464)
* Pathways of neurodegeneration (nt06466)

Pathways:
* Amyotrophic lateral sclerosis (hsa05014)

Diseases:
* Amyotrophic lateral sclerosis (ALS) (H00058)

References:
* Nguyen DKH et al. Autophagy as a common pathway in amyotrophic lateral sclerosis. Neurosci Lett 697:34-48 (2019) doi:10.1016/j.neulet.2018.04.006
* Menzies FM et al. Autophagy and Neurodegeneration: Pathogenic Mechanisms and Therapeutic Opportunities. Neuron 93:1015-1034 (2017) doi:10.1016/j.neuron.2017.01.022
